# Bmpr1a
Organism: Mus musculus
Protein name: Bone morphogenetic protein receptor type-1A

Ligands in cell-cell communication lists:
1. Bmp10 (Bone morphogenetic protein 10): listed by Baccin 2020, Cain 2020, CellTalkDB, ConnectomeDB2025, Ding 2016, LIANA mouse consensus, NicheNet v1, OmniPath ligrecextra, Skelly 2018; inferred from the human pair; stimulation; Cytokine; secreted ligand; curators' verdict: not expressed; PMID 15621726, 16049014
2. Bmp2 (Bone morphogenetic protein 2): listed by Baccin 2020, Cain 2020, CellTalkDB, ConnectomeDB2025, Ding 2016, NicheNet v1, OmniPath ligrecextra, Skelly 2018, Yuzwa 2016; stimulation; Cytokine; secreted ligand; curators' verdict: correct; PMID 10712517, 19211807, 10692589, 10881198, 15064755, 19735544, 19956691, 21702718, 9748228, 11263668, 12700180, 21054789, 10880444, 16672363, 19804412, 17145710, 17483092, 20860622, 25938661, 26330344, 17295905, 18937504, 18160401, 15621726, 18070108
3. Bmp15 (Bone morphogenetic protein 15): listed by Baccin 2020, Cain 2020, CellTalkDB, ConnectomeDB2025, LIANA mouse consensus, NicheNet v1, OmniPath ligrecextra, Skelly 2018; inferred from the human pair; Cytokine; secreted ligand; curators' verdict: not expressed; PMID 15621726, 12419820, 2419820
4. Bmp4 (Bone morphogenetic protein 4): listed by Baccin 2020, Cain 2020, CellTalkDB, ConnectomeDB2025, NicheNet v1, OmniPath ligrecextra, Skelly 2018, Yuzwa 2016; inferred from the human pair; stimulation; Cytokine; secreted ligand; curators' verdict: correct; PMID 7750489, 11241215, 28126904, 8006002, 7644468, 21054789, 16189514, 20860622, 8702914, 26330344
5. Bmp5 (Bone morphogenetic protein 5): listed by Baccin 2020, Cain 2020, CellTalkDB, Ding 2016, NicheNet v1, OmniPath ligrecextra, Skelly 2018, Yuzwa 2016; stimulation; Cytokine; secreted ligand; curators' verdict: correct; PMID 15621726, 11580864, 16189514
6. Bmp6 (Bone morphogenetic protein 6): listed by Baccin 2020, Cain 2020, CellTalkDB, ConnectomeDB2025, NicheNet v1, OmniPath ligrecextra, Skelly 2018, Yuzwa 2016; inferred from the human pair; stimulation; Cytokine; secreted ligand; curators' verdict: not expressed; PMID 23433114, 10504300, 11401330, 12297674, 18070108
7. Bmp7 (Bone morphogenetic protein 7): listed by Baccin 2020, Cain 2020, CellTalkDB, ConnectomeDB2025, NicheNet v1, OmniPath ligrecextra, Skelly 2018, Yuzwa 2016; inferred from the human pair; stimulation; Cytokine; secreted ligand; curators' verdict: correct; PMID 7750489, 8006002, 8605097, 7791754, 12297674, 16189514, 18070108
8. Gdf6 (Growth/differentiation factor 6): listed by Baccin 2020, Cain 2020, CellTalkDB, ConnectomeDB2025, NicheNet v1, OmniPath ligrecextra, Skelly 2018, Yuzwa 2016; inferred from the human pair; stimulation; Cytokine; secreted ligand; curators' verdict: not expressed; PMID 23527555, 16049014, 21702718, 9525338
9. Gdf9 (Growth/differentiation factor 9): listed by Baccin 2020, Cain 2020, CellTalkDB, LIANA mouse consensus, NicheNet v1, OmniPath ligrecextra, Skelly 2018, Yuzwa 2016; predicted; stimulation; Cytokine; secreted ligand; curators' verdict: not expressed; PMID 10712517, 12135884
10. Gdf5 (Growth/differentiation factor 5): listed by Baccin 2020, Cain 2020, ConnectomeDB2025, NicheNet v1, OmniPath ligrecextra, Skelly 2018, Yuzwa 2016; inferred from the human pair; stimulation; Cytokine; secreted ligand; curators' verdict: not expressed; PMID 19956691, 9525338, 19229295, 16127465, 11282024, 26385096, 21543859
11. Gdf7 (Growth/differentiation factor 7): listed by Baccin 2020, Cain 2020, CellTalkDB, ConnectomeDB2025, NicheNet v1, OmniPath ligrecextra, Skelly 2018; inferred from the human pair; stimulation; Cytokine; secreted ligand; curators' verdict: not expressed; PMID 16603567, 16049014, 21702718
12. Bmp3 (Bone morphogenetic protein 3): listed by Cain 2020, LIANA mouse consensus, NicheNet v1, Skelly 2018
13. Gdf10 (Growth/differentiation factor 10): listed by CellTalkDB, ConnectomeDB2025, OmniPath ligrecextra; inferred from the human pair; stimulation; PMID 22155034
14. Bmp8a (Bone morphogenetic protein 8A): listed by CellTalkDB, OmniPath ligrecextra; stimulation; PMID 28465413, 23331499, 10504300
15. Bmp8b (Bone morphogenetic protein 8B): listed by Cain 2020, CellTalkDB; PMID 28465413
16. Gdf1 (Embryonic growth/differentiation factor 1): listed by LIANA mouse consensus, OmniPath ligrecextra; stimulation; PMID 28955827
17. Gdf11 (Growth/differentiation factor 11): listed by LIANA mouse consensus, OmniPath ligrecextra; PMID 32196115
18. A0A0G2JEU2: listed by OmniPath ligrecextra; PMID 26511181
19. A0A8Q0P8A2: listed by OmniPath ligrecextra; stimulation
20. Amh (Anti-Muellerian hormone): listed by CellTalkDB; PMID 14656471, 12368913
21. Anxa1 (Annexin A1): listed by NicheNet v1; predicted
22. Bmp1 (Bone morphogenetic protein 1): listed by LIANA mouse consensus
23. Dsg2 (Desmoglein-2): listed by NicheNet v1; predicted
24. Gdf2 (Growth/differentiation factor 2): listed by OmniPath ligrecextra; stimulation
25. Gdf3 (Growth/differentiation factor 3): listed by OmniPath ligrecextra; stimulation
26. H2-Bl: listed by NicheNet v1; predicted
27. Hsp90b1 (Endoplasmin): listed by NicheNet v1; predicted
28. Sfrp2 (Secreted frizzled-related protein 2): listed by NicheNet v1; predicted
29. Tgfb1 (Transforming growth factor beta-1 proprotein): listed by NicheNet v1; predicted